Organism: Homo sapiens
Source: miRTarBase
Content: experimentally tested microRNA to target interactions; genes are those of the organism named

Weak evidence from HITS-CLIP, PMID 19536157 (7):
- CERS4 (ceramide synthase 4)
- GPSM2 (G protein signaling modulator 2)
- KCTD20 (potassium channel tetramerization domain containing 20)
- LIPC (lipase C, hepatic type)
- PNMA3 (PNMA family member 3)
- TADA3 (transcriptional adaptor 3)
- TTLL11 (tubulin tyrosine ligase like 11)

Weak evidence from HITS-CLIP, PMID 23313552 (4):
JARID2 LONRF3 RPL22 TOPBP1

Weak evidence from HITS-CLIP, PMID 23706177 (1):
FLG2

Weak evidence from HITS-CLIP, PMID 23824327 (14):
- AP5B1 (adaptor related protein complex 5 subunit beta 1)
- DDR2 (discoidin domain receptor tyrosine kinase 2)
- DYRK4 (dual specificity tyrosine phosphorylation regulated kinase 4)
- ELK1 (ETS transcription factor ELK1)
- ELK4 (ETS transcription factor ELK4)
- HBEGF (heparin binding EGF like growth factor)
- MUC4 (mucin 4, cell surface associated)
- NINJ1 (ninjurin 1)
- PKD1 (polycystin 1, transient receptor potential channel interacting)
- POLR1D (RNA polymerase I and III subunit D)
- PRICKLE1 (prickle planar cell polarity protein 1)
- PTPRE (protein tyrosine phosphatase receptor type E)
- SLC25A32 (solute carrier family 25 member 32)
- USP22 (ubiquitin specific peptidase 22)

Weak evidence from HITS-CLIP, PMID 27418678 (1):
- SLC25A37 (solute carrier family 25 member 37)

Weak evidence from HITS-CLIP, PMID 28735896 (2):
- RTL8C (retrotransposon Gag like 8C)
- LGALS8 (galectin 8)

Weak evidence from PAR-CLIP, PMID 20371350 (3):
ARL6IP1, NUFIP2, PTAR1

Weak evidence from PAR-CLIP, PMID 21572407 (8):
- ADIPOR2 (adiponectin receptor 2)
- BAG4 (BAG cochaperone 4)
- BBX (BBX high mobility group box domain containing)
- GALNT1 (polypeptide N-acetylgalactosaminyltransferase 1)
- KLHL15 (kelch like family member 15)
- PALM2AKAP2 (PALM2 and AKAP2 fusion)
- RRS1 (regulator of ribosome synthesis 1)
- ZFP36L2 (ZFP36 like 2 zinc finger CCCH-type)

Weak evidence from PAR-CLIP, PMID 22012620 (2):
- TPK1 (thiamin pyrophosphokinase 1)
- DYRK2 (dual specificity tyrosine phosphorylation regulated kinase 2)

Weak evidence from PAR-CLIP, PMID 22100165 (1):
- ZNF510 (zinc finger protein 510)

Weak evidence from PAR-CLIP, PMID 22291592 (1):
- NCBP3 (nuclear cap binding subunit 3)

Weak evidence from PAR-CLIP, PMID 23446348 (5):
ARL5B, CCDC86, FXR1, HS3ST3B1, LNPEP

Weak evidence from PAR-CLIP, PMID 23592263 (5):
MRRF, AK2, IL20RB, RPH3AL, DHX33

Weak evidence from PAR-CLIP, PMID 24398324 (1):
- XBP1P1 (X-box binding protein 1 pseudogene 1)

Weak evidence from PAR-CLIP, PMID 26701625 (8):
- DKK1 (dickkopf Wnt signaling pathway inhibitor 1)
- DPM2 (dolichyl-phosphate mannosyltransferase subunit 2, regulatory)
- FAM53C (family with sequence similarity 53 member C)
- IER3 (immediate early response 3)
- POTEG (POTE ankyrin domain family member G)
- POTEM (POTE ankyrin domain family member M)
- PPP6R3 (protein phosphatase 6 regulatory subunit 3)
- SLC7A5 (solute carrier family 7 member 5)

Weak evidence from PAR-CLIP, PMID 27292025 (3):
CASP8 ERCC1 MDM4

microRNA: hsa-miR-4704-3p
